Possible Homo sapiens genes, matched automatically to the figure's text: TNFSF13B, TNF, NLK, IKBKB, CHUK, CSNK2A1, CSNK2A2, CSNK2B, NFKB1, NFKB2, REL, RELA, RELB

Caption: The canonical, non-canonical, and atypical NFκB signaling pathways are activated by multiple stimulants, e.g., TNF-α, BAFF or ROS. In the canonical pathway, the complex of activators, including: IKKγ, IKKβ, and IKKα, is responsible for NFκB activation by proteolysis one of the following inhibitors (IκBs): IκBα or IκBβ. In the non-canonical pathway, IKKα, supported by NIK, is responsible for NFκB activation. In the atypical pathway, the casein kinase 2 (CK2) mediates IκB (IκBα or IκBβ) degradation in the proteasome. Following the activation, NFκB is rapidly translocated into the nucleus. There, the active form of NFκB (aNFκB) recognizes the consensus sequence in the DNA and regulates the expression of numerous genes.
Paper: Canonical, Non-Canonical and Atypical Pathways of Nuclear Factor кb Activation in Preeclampsia. Agata Sakowicz, et al. Int J Mol Sci. 2020 Aug;21(15):5574. PMC7432517, F3
Pathway figure: Canonical, non-canonical, and atypical NFKB signaling pathways are activated by multiple stimulants, e.g., TNFA, BAFF or ROS
